tunicamycin biosynthesis

Organisms with evidence: Streptomyces chartreusis, Escherichia coli str. K-12 substr. MG1655, Saccharomyces cerevisiae S288C, Streptomyces clavuligerus
Source: MetaCyc
The source copy stores no step order; order and directions below are inferred from shared metabolites.

Identifier: PWY-7821
Pathway class: Antibiotic Biosynthesis
Expected taxonomic range: Bacteria

Reaction steps:
1. UDP-N-acetyl-α-D-glucosamine => UDP-6-deoxy-5,6-ene-N-acetyl-D-glucosamine + H2O (EC 4.2.1.M11; RXN-18068)
   enzyme: UDP-N-acetyl-α-D-glucosamine 5,6-dehydratase [Streptomyces chartreusis], encoded by tunA (E5KJ94); cofactors: NAD+
2. UDP-6-deoxy-5,6-ene-N-acetyl-D-glucosamine <=> UDP-6-deoxy-5,6-ene-GalNAc (EC 5.1.3.M3; RXN-18069)
   enzyme: UDP-6-deoxy-5,6-ene-GlcNAc 4-epimerase [Streptomyces chartreusis], encoded by tunF (E5KJ99); cofactors: NAD+
3. UTP + H2O => UMP + diphosphate + H+ (EC 3.6.1.9; RXN-14139)
   enzyme: UTP diphosphatase, gene not recorded (protein nucleoside triphosphate pyrophosphatase)
   enzyme: UTP pyrophosphatase [Escherichia coli], encoded by yhdE (b3248); cofactors: Mg2+; located in cytosol
   enzyme: UTP diphosphatase [Streptomyces chartreusis], encoded by tunN
4. UMP + H2O => uridine + phosphate (EC 3.1.3.5; RXN-14025)
   enzyme: UMP phosphatase [Escherichia coli], encoded by phoA (b0383); located in periplasm (sensu Gram-negative Bacteria)
   enzyme: UMP phosphatase [Streptomyces chartreusis], encoded by tunG (E5KJA0)
   enzyme: UMP phosphatase [Saccharomyces cerevisiae], encoded by PHM8 (YER037W)
5. uridine + UDP-6-deoxy-5,6-ene-GalNAc => UDP-N-acetyl-tunicaminyl-uracil (EC 4.1.99.M2; RXN-18070)
   enzyme: UDP-N-acetyl-tunicamine-uracil synthase [Streptomyces chartreusis], encoded by tunB (E5KJ95), tunM (E5KJA6)
   follows step 2
6. UDP-N-acetyl-tunicaminyl-uracil + H2O => N-acetyl-tunicaminyl-uracil + UDP + H+ (EC 3.6.1.M1; RXN-18071)
   enzyme: UDP-N-acetyl-tunicaminyl-uracil hydrolase [Streptomyces chartreusis], encoded by tunH (E5KJA1)
7. UDP-N-acetyl-α-D-glucosamine + N-acetyl-tunicaminyl-uracil => N-acetyl-D-glucosaminyl-N-acetyl-tunicaminyl-uracil + UDP + H+ (EC 2.4.1.M16; RXN-18072)
   enzyme: N-acetyl-tunicaminyl-uracil N-acetylglucosmainyltransferase [Streptomyces clavuligerus], encoded by tunD (E5KJ97)
8. N-acetyl-D-glucosaminyl-N-acetyl-tunicaminyl-uracil + H2O => N-acetyl-D-glucosaminyl-tunicaminyl-uracil + acetate (EC 3.5.1.M4; RXN-18073)
   enzyme: N-acetyl-D-glucosaminyl-N-acetyl-tunicaminyl-uracil N-deacetylase [Streptomyces chartreusis], encoded by tunE (E5KJ98)
9. an acyl-[acyl-carrier protein] + N-acetyl-D-glucosaminyl-tunicaminyl-uracil => a tunicamycin + a soluble [acyl-carrier protein] + H+ (EC 2.3.1.M33; RXN-18074)
   enzyme: N-acetyl-D-glucosaminyl-tunicaminyl-uracil acyltransferase [Streptomyces clavuligerus], encoded by tunC (E5KJ96)

Genes (13): tunA, tunF, yhdE, tunN, phoA, tunG, PHM8, tunB, tunM, tunH, tunD, tunE, tunC
